Finasteride
Rattus norvegicus, Comparative Toxicogenomics Database, MeSH D018120

Finasteride results in increased expression of mRNA:
- Abcb6, Abcd3, Abce1, Abhd15, Abhd16a, Abhd4, Abhd6, Abi1, Acaa1a, Acaa2, Acat1, Acd, Acot1, Acot2, Acot3, Acot7, Acot8, Acox1, Actl6a, Actn4, Actr10, Acy1, Add1, Adipor2, Adsl, Adss2, Agpat3, Ahsa1, Aig1, Akap1, Akap9, Akr7a3, Akt1s1, Akt2, Aldh3a2, Alg14, Alg3, Alg9, Alkbh2, Amd1, Ammecr1l, Amt, Amz2, Anapc2, Anapc4, Ankrd24, Ankrd28, Ano10, Anp32a, Anxa7, Ap1ar, Ap1m1, Ap3d1, Apool, App, Aqp8, Arhgap12, Arhgef18, Arl1, Arl6ip1, Armc1, Arpc5l, Arpin, Arpp19, Ash2l, Asnsd1, Ate1, Atg3, Atp11a, Atp5if1, Atp6ap2, Atp6v1a, Atp6v1c1, Atp6v1d, Atp6v1e1, Atp6v1g1, Atxn10, Aup1, Aurkaip1, Bbs2, Bcap29, Bcap31, Bccip, Bcl2l13, Bcs1l, Blmh, Bloc1s5, Blvrb, Bmp7, Bnip3l, Bola3, Borcs7, Brd9, Btbd1, Bud31, Bzw1, C10h17orf58, C10h5orf15, C17h7orf25, C18h18orf32, C1galt1c1, C20h6orf89, C5h1orf174, Cab39l, Cacybp, Cadm1, Calm3, Caprin1, Casp3, Cast, Cavin3, Cbx3, Ccdc22, Ccng1, Ccnq, Ccny, Cct2, Cct3, Cct4, Cct5, Cct6a, Cct8, Ccz1, Cdc37l1, Cdk2ap1, Celf1, Cenpl, Cenpv, Cep15, Ces1e, Ces2, Cfap298, Cfap36, Cfdp1, Cfl1, Cfl2, Chchd3, Chchd5, Chchd6, Chd8, Chkb, Chmp2a, Chn2, Chrac1, Cisd2, Cisd3, Clip1, Cln5, Clpb, Clpp (PMID 24136188)
- Cltb, Cmtm6, Cndp2, Cnih1, Cnih4, Cnot6, Coa3, Coa5, Cog7, Colq, Commd10, Commd3, Commd5, Commd6, Commd8, Comtd1, Cops4, Cops5, Cops7a, Coq3, Coq5, Coq6, Coq9, Cox15, Cox17, Cox19, Cpox, Cpped1, Cpsf3, Cpt1b, Cpt2, Crat, Creb3, Creb3l3, Crebzf, Creg1, Cryl1, Cs, Csad, Csde1, Csnk2a1, Ctnnbl1, Ctps2, Cyb561d2, Cyb5r4, Cyp20a1, Cyp2f4, Dag1, Daglb, Dars1, Dars2, Dbi, Dcaf13, Dctn5, Ddx1, Degs1, Dele1, Denr, Desi2, Dhdds, Dhrs13, Dhrs4, Dhrs7, Dhrsx, Dhx36, Diaph1, Dip2c, Dkc1, Dlg1, Dmac2l, Dmap1, Dnajb12, Dnajc10, Dnajc12, Dnajc15, Dnlz, Dnph1, Dph3, Dpy30, Drosha, Dtymk, Dus2, Dusp11, Dusp22, Dusp3, Dut, Dynll1, Dynll2, Ebag9, Eci1, Eci2, Ecpas, Ecsit, Eefsec, Eif2b5, Eif2d, Eif4g1, Eif4g3, Eif5, Eif5b, Elac2, Eloc, Emc8, Entpd5, Ephx1, Ercc1, Ergic2, Ermp1, Etfdh, Exoc3, Exoc7, Exosc4, Exosc5, Exosc7, Fam114a1, Timcc, Fam174c, Mims1, Fam241b, Fam32a, Fars2, Fbxl4, Fbxo31, Fbxo6, Fcf1, Fdx2, Fech, Fkbp1a, Fkbp3, Fkbp4, Flnb, Frrs1, Fsaf1, Ftl1, Fubp1, Fxn, Fxr1, Gaa, Gabarapl2, Gadd45gip1, Galk1, Gars1, Gatad1, Gatad2a, Gatc, Gba1, Get3, Gfer, Gfm1, Gga2 (PMID 24136188)
- Ghitm, Gk, Gkap1, Glrx2, Glrx3, Glyr1, Gna12, Gnas, Gng12, Gnl3l, Gnpat, Golim4, Golt1a, Gosr1, Gramd2b, Grb2, Grina, Grk6, Gsr, Gsta2, Gsta3, Gstm1, Gstm4, Gtf2b, Gtf2h1, Gtpbp10, H2az1, Hacd2, Hacd3, Hace1, Hadhb, Hat1, Hdac6, Hdgf, Hectd1, Hexb, Hibch, Higd1a, Hikeshi, Hmbs, Hmgb2, Hmgb3, Hmgcl, Hmgn3, Hnrnph2, Hnrnpll, Hpf1, Hras, Hsd17b4, Hsd17b7, Hsdl2, Hsp90aa1, Hsp90ab1, Hspa4, Hspa9, Hspb1, Hspd1, Hspe1, Htatip2, Iars2, Iba57, Ide, Iftap, Igf2r, Igsf11, Ik, Il11ra1, Immt, Ints4, Ipmk, Ipo4, Irak1, Ireb2, Isca1, Itgb1bp1, Itsn2, Jkamp, Josd1, Katna1, Kctd5, Kctd9, Keap1, Kgd4, Khsrp, Kif21a, Klhdc2, Klhl22, Kpna2, Kpna3, Kpnb1, Krt18, Kxd1, Lactb2, Lamtor4, Lamtor5, Larp1b, Lcmt1, Letm1, Lgals8, Lin37, Litaf, Lmf1, Lmf2, Lmna, Lonp1, Lrpprc, Lsm10, Lsm12, Lsm2, Lsm4, Lsm6, Macroh2a1, Mad2l2, Magoh, Manbal, Maoa, Map1lc3b, Map2k2, Mapk1, Mapkap1, Mark3, Mbd2, Mbd3, Mcoln1, Me1, Med10, Med21, Med28, Med29, Med31, Med4, Med6, Mesd, Mettl23, Mettl5, Mfap3, Mff, Mfn2, MFSD4B1, Slc61a1, Mgll, Mgmt, Mgst2, Micu1, Micu2, Mif, Miox, Mipep, Mix23, Mlec, Mlycd (PMID 24136188)
- Mmp14, Mocs1, Mogs, Mospd1, Mospd2, Mpp1, Mro, Mrpl1, Mrpl11, Mrpl12, Mrpl13, Mrpl14, Mrpl17, Mrpl19, Mrpl20, Mrpl22, Mrpl23, Mrpl24, Mrpl30, Mrpl32, Mrpl35, Mrpl37, Mrpl38, Mrpl39, Mrpl42, Mrpl45, Mrpl46, Mrpl48, Mrpl49, Mrpl50, Mrpl53, Mrpl54, Mrpl55, Mrpl58, Mrps12, Mrps14, Mrps15, Mrps18b, Mrps18c, Mrps22, Mrps24, Mrps30, Mrps31, Mrps33, Mrps7, Mrps9, Msrb2, Mta3, Mterf4, Mtfmt, Mthfs, Mtif2, Mtpap, Mtpn, Naa20, Naa35, Naa38, Nadsyn1, Nae1, Nagk, Nap1l1, Nbn, Ncor1, Ndufa5, Ndufab1, Ndufaf3, Ndufs1, Ndufv3, Nek7, Nfe2l1, Nfic, Nfkbib, Nfu1, Nfx1, Nhlrc3, Nhp2, Nicn1, Nim1k, Nme1, Nmt1, Npepl1, Nphp1, Nqo1, Nr1h2, Nr1h3, Nr2f6, Nsfl1c, Nsmce1, Nsmce2, Nucks1, Nudc, Nudt16l1, Nudt18, Nudt3, Nudt7, Numb, Nup35, Nup37, Nupr2, Nus1, Nutf2, Ocel1, Oplah, Optn, Orc4, Orc5, Osbpl9, Ostm1, Oxsm, Pa2g4, Pabpn1, Pacsin3, Paics, Pank1, Papola, Patj, Pbdc1, Pbld1, Pbrm1, Pcbp1, Pcbp4, Pcmtd1, Pdcd4, Pdcd7, Pdcl3, Pdhx, Pdpk1, Pdxkl1, Pdzd11, Pef1, Perp, Pex11a, Pex14, Pex19, Pex2, Pex5, Pfdn1, Pfdn6, Pgap2, Pgpep1, Pgrmc2, Phb1, Phf3, Pi4k2b, Pi4ka, Pias2, Pigc, Pigk, Pigy, Pir (PMID 24136188)
- Pisd, Pithd1, Pitrm1, Pja2, Pla2g15, Plec, Plekhb2, Plin3, Plod1, Plp2, Plpp3, Pmm1, Pmpcb, Pno1, Pnpla8, Pnpt1, Pold3, Pole3, Pole4, Polg, Polr2c, Polr2f, Polr2i, Polr2m, Polr3k, Pomp, Pomt1, Ppcs, Ppfibp1, Ppp1r11, Ppp1r21, Ppp2cb, Ppp2r1b, Ppp2r2d, Ppp2r5c, Ppp2r5d, Ppp3cb, Ppp6r1, Ppt1, Prdm15, Prdx1, Prelid3b, Prkci, Prorp, Prpsap2, Prxl2c, Psma1, Psma2, Psma3, Psma4, Psma5, Psma7, Psmb1, Psmb3, Psmb4, Psmb5, Psmb6, Psmb7, Psmc1, Psmc2, Psmc3, Psmc4, Psmc5, Psmc6, Psmd1, Psmd12, Psmd13, Psmd14, Psmd2, Psmd3, Psmd4, Psmd6, Psmd7, Psmd8, Psmd9, Psme3, Psme4, Psmg1, Ptp4a2, Ptpa, Ptpn3, Purb, Pus10, Pycr3, Qng1, R3hcc1, Rab10, Rab17, Rab28, Rab2b, Rab9a, Rad17, Rad21, Rad23a, Rad23b, Rala, Ralbp1, Ramac, Ran, Rangrf, Rap2c, Rasa1, Rassf6, Rbbp7, Rbbp9, Rbis, Rbm42, Rbm45, Rbm47, Rbpms, Rbx1, Rcbtb2, Rdh14, Reep5, Reep6, Rex1bd, Rexo2, Rfc1, RGD1311745, Rgp1, Rhoa, Rmc1, Rmdn2, Rmdn3, Rmnd1, Rnf11l2, Rnf220, Rnpepl1, Rpp40, Rragc, Rrm2, Rtca, Ruvbl1, Ryk, Sae1, Sap30l, Sarnp, Sbno1, Scaf11, Scamp1, Scap, Scarb2, Scfd1, Sco1, Sdhaf2, Sdhaf3, Sec62, Sec63, Sectm1b, Sephs1 (PMID 24136188)
- Septin10, Septin9, Set, Sft2d2, Sgf29, Shmt2, Skic8, Slc16a7, Slc18b1, Slc22a1, Slc25a20, Slc30a5, Slc35a1, Slc4a1ap, Slc4a2, SLCO1A2, Smagp, Smarca4, Smarce1, Smc1a, Smu1, Snap23, Snrnp27, Snrpb2, Snrpg, Snx3, Sorl1, Spg21, Sphk2, Ss18, Ssbp1, Ssna1, Ssu72, St13, St7, Stard3, Stard3nl, Stip1, Stk3, Stmn1, Stoml2, Strbp, Stx4, Stx7, Stxbp3, Suclg1, Sugct, Sumf1, Supt7l, Supv3l1, Syne2, Synj2bp, Szrd1, Taf13, Tars2, Tbcb, Tbce, Tceanc2, Tcp1, Tefm, Tent2, Tex261, Tfam, Tfb2m, Tfdp1, Tgm2, Tgoln2, Thap7, Timm10, Timm10b, Timm13, Timm17a, Timm8a1, Timm8b, Timm9, Timmdc1, Tjp2, Tkt, Tm2d1, Tm2d2, Tmco6, Tmem126a, Tmem141, Tmem14c, Tmem150a, Tmem192, Tmem209, Tmem33, Tmem41a, Tmem60, Tmem69, Tmem82, Tmem97, Tmlhe, Tmpo, Tmx1, Tmx2, Tomm5, Top1mt, Tor1a, Tpd52, Tpm1, Tpm3, Tpr, Tprg1l, Trappc2l, Trmt10c, Trnt1, Trub2, Ttc1, Ttc23, Ttc27, Tubb4b, Tubg1, Tusc2, Twnk, Txn1, Txnl1, Txnrd2, Tyw1, Uap1l1, Ube2a, Ube2e3, Ube2l3, Ube3a, Ube4a, Ubfd1, Ubl4a, Ubl5, Ubl7, Ubqln2, Ubxn4, Uchl3-ps1, Uchl5, Ufd1, Ufl1, Ufsp2, Ugdh, UGT1A6, Ung, Uqcc1, Uqcc2, Uqcc4, Usp14, Usp4, Uxs1, Vapb, Vcp, Vnn1, Vps26a (PMID 24136188)
- Vps26b, Vps26c, Vps29, Vps35, Vps36, Vps53, Vwa8, Washc2c, Wdr36, Wdr45, Wdr83os, Wfdc3, Wsb2, Wwp1, Xpo1, Xpo7, Xpr1, Xrcc5, Yars2, Yeats4, Yme1l1, Ythdf3, Ywhab, Ywhae, Ywhah, Zbtb20, Zc3h13, Zc3h15, Zfp106, Zfp148, Zfp281, Zfp91, Zmiz2, Zmynd8, Znhit1, Znhit3, Znhit6, Zwint (PMID 24136188)
- Cat, Sod1 (PMID 39265715)

Finasteride results in decreased expression of mRNA:
- Aqp1, Arid1b, B4galt1, C4b, Cngb1, Cry2, Csf1, Cyp1a2, Errfi1, Fam219b, Fli1, Gnmt, Helz2, Ifi27, Ifitm3, Ifnar1, Irf7, Kcnh3, Lipe, Mllt6, Mug1, Mzf1, Nampt, Ndrg1, Nsmf, Pak6, Parp14, Per1, Pon3, Prodh1, Ptprn, Qtrt1, Rac2, Rpia, Slc27a4, Slfn3, Spred3, Stac3, Syp, Syt15, Thrsp, Vash1, Zfp423 (PMID 24136188)
- Bcl2 (PMID 38216069)
- Gpx5 (PMID 18811921)
- Penk (PMID 19458216)

Finasteride results in increased expression of protein:
- Cyp2b3, Dpysl2, Psmd1, Stx18 (PMID 27750143)
- Gpx4, Ins1 (PMID 39265715)

Finasteride results in decreased expression of protein:
- Abat, Cyp2c55, Gabrp, Kcnc3, Prps1 (PMID 27750143)

Finasteride affects the expression of mRNA:
- Esr1, Padi2, Sfrp4, Wnt2 (PMID 30768126)
- Sod3 (PMID 18811921)

Finasteride results in decreased activity of protein:
- Cat (PMID 33003968)
- Srd5a1 (PMID 20359488)

Finasteride affects the expression of protein:
- Sod3 (PMID 18811921)

Interactions in context:
- Finasteride inhibits the reaction [Testosterone results in increased secretion of ACP3 protein] (PMID 27866977)
- Finasteride inhibits the reaction [Testosterone results in increased expression of ACTA2 mRNA] (PMID 27866977)
- Finasteride inhibits the reaction [testosterone enanthate results in increased phosphorylation of AKT1 protein] (PMID 36015278)
- Finasteride inhibits the reaction [Testosterone results in increased expression of AR mRNA] (PMID 27687055)
- Finasteride inhibits the reaction [Testosterone results in increased expression of AR protein] (PMID 27866977)
- [Finasteride co-treated with Testosterone] results in increased expression of BAX protein (PMID 25714330)
- Finasteride inhibits the reaction [Dietary Fats results in increased expression of BAX protein] (PMID 39265715)
- Finasteride inhibits the reaction [Galactose results in increased expression of BAX protein] (PMID 39265715)
- Finasteride inhibits the reaction [testosterone enanthate results in decreased expression of BAX mRNA] (PMID 36015278)
- Finasteride inhibits the reaction [testosterone enanthate results in decreased expression of BAX protein] (PMID 36015278)
- Finasteride inhibits the reaction [Testosterone results in decreased expression of BAX protein] (PMID 27687055, 27866977)
- Finasteride inhibits the reaction [testosterone enanthate results in increased expression of BCL2 mRNA] (PMID 36015278)
- Finasteride inhibits the reaction [testosterone enanthate results in increased expression of BCL2 protein] (PMID 36015278)
- Finasteride inhibits the reaction [Testosterone results in increased expression of BCL2 protein] (PMID 25714330, 27687055, 27866977)
- Hesperidin inhibits the reaction [Finasteride results in decreased expression of BCL2 mRNA] (PMID 38216069)
- Finasteride inhibits the reaction [Testosterone results in increased expression of BCL2L1 protein] (PMID 25714330)
- Finasteride inhibits the reaction [Testosterone results in decreased expression of CASP3 protein modified form] (PMID 27687055)
- Finasteride inhibits the reaction [Testosterone results in increased expression of CASP3 protein] (PMID 25714330)
- Hesperidin inhibits the reaction [Finasteride results in increased expression of CASP3 mRNA] (PMID 38216069)
- [Dietary Fats co-treated with Finasteride] results in increased expression of CAT mRNA (PMID 39265715)
- Finasteride inhibits the reaction [Testosterone results in decreased activity of CAT protein] (PMID 27866977)
- [Galactose co-treated with Finasteride] results in increased expression of CAT mRNA (PMID 39265715)
- Hesperidin inhibits the reaction [Finasteride results in decreased activity of CAT protein] (PMID 33003968)
- Finasteride inhibits the reaction [testosterone enanthate results in increased expression of CCND1 protein] (PMID 36015278)
- Finasteride inhibits the reaction [Testosterone results in decreased expression of CDH1 mRNA] (PMID 27866977)
- Finasteride promotes the reaction [Androstenedione results in increased expression of CYP11A1 mRNA] (PMID 21273442)
- Finasteride promotes the reaction [Testosterone results in increased expression of CYP11A1 mRNA] (PMID 21273442)
- Finasteride promotes the reaction [Androstenedione results in increased expression of CYP19A1 mRNA] (PMID 21273442)
- Finasteride promotes the reaction [Testosterone results in increased expression of CYP19A1 mRNA] (PMID 21273442)
- Finasteride inhibits the reaction [Testosterone results in increased expression of EGF protein] (PMID 27866977)
- Finasteride inhibits the reaction [Testosterone results in increased expression of ESR1 protein] (PMID 27866977)
- Finasteride inhibits the reaction [Testosterone results in increased expression of FGF2 protein] (PMID 27866977)
- Finasteride inhibits the reaction [Progesterone affects the expression of GABRD mRNA] (PMID 16879715, 16914187)
- Finasteride inhibits the reaction [Progesterone affects the expression of GABRD protein] (PMID 16879715, 16914187)
- Finasteride inhibits the reaction [Butyrates results in increased expression of GFAP mRNA] (PMID 19360904)
- Finasteride inhibits the reaction [Butyrates results in increased expression of GFAP protein] (PMID 19360904)
- Finasteride inhibits the reaction [Progesterone results in increased expression of GFAP mRNA] (PMID 19360904)
- Finasteride inhibits the reaction [trichostatin A results in increased expression of GFAP mRNA] (PMID 19360904)
- Finasteride inhibits the reaction [trichostatin A results in increased expression of GFAP protein] (PMID 19360904)
- Finasteride inhibits the reaction [Valproic Acid results in increased expression of GFAP mRNA] (PMID 19360904)
- Finasteride inhibits the reaction [Valproic Acid results in increased expression of GFAP protein] (PMID 19360904)
- [Dietary Fats co-treated with Finasteride] results in increased expression of GPX4 protein (PMID 39265715)
- [Galactose co-treated with Finasteride] results in increased expression of GPX4 protein (PMID 39265715)
- Finasteride inhibits the reaction [Testosterone results in increased expression of HIF1A protein] (PMID 27866977)
- Finasteride inhibits the reaction [testosterone enanthate results in increased expression of IL6 protein] (PMID 36015278)
- Finasteride inhibits the reaction [Testosterone results in increased expression of NOS2 protein] (PMID 27687055, 27866977)
- Finasteride inhibits the reaction [testosterone enanthate results in increased expression of PCNA protein] (PMID 36015278)
- Finasteride inhibits the reaction [Testosterone results in increased expression of PCNA mRNA] (PMID 27687055)
- Finasteride inhibits the reaction [Testosterone results in increased expression of PCNA protein] (PMID 25714330, 27866977)
- Finasteride inhibits the reaction [testosterone enanthate results in decreased phosphorylation of PRKAA1 protein] (PMID 36015278)
- Finasteride inhibits the reaction [testosterone enanthate results in decreased phosphorylation of PRKAA2 protein] (PMID 36015278)
- Finasteride inhibits the reaction [Testosterone results in increased expression of PTGS2 protein] (PMID 27687055, 27866977)
- Finasteride inhibits the reaction [testosterone enanthate results in increased expression of RELA protein] (PMID 36015278)
- [Dietary Fats co-treated with Finasteride] results in increased expression of SOD1 mRNA (PMID 39265715)
- Finasteride inhibits the reaction [testosterone enanthate results in decreased activity of SOD1 protein] (PMID 36015278)
- [Galactose co-treated with Finasteride] results in increased expression of SOD1 mRNA (PMID 39265715)
- Finasteride inhibits the reaction [testosterone enanthate results in increased expression of TNF protein] (PMID 36015278)
- Finasteride inhibits the reaction [Testosterone results in increased expression of TNF protein] (PMID 27687055)
- Finasteride inhibits the reaction [Dietary Fats results in increased expression of TP53 protein] (PMID 39265715)
- Finasteride inhibits the reaction [Galactose results in increased expression of TP53 protein] (PMID 39265715)
- Finasteride inhibits the reaction [Testosterone results in increased expression of TWIST1 mRNA] (PMID 27866977)
- Finasteride inhibits the reaction [Testosterone results in increased expression of VIM mRNA] (PMID 27866977)

Effects on cell and tissue processes:
- Finasteride results in decreased acid phosphatase activity, in Testis (PMID 33003968)
- Hesperidin inhibits the reaction [Finasteride results in decreased acid phosphatase activity], in Testis (PMID 33003968)
- Finasteride results in decreased alkaline phosphatase activity, in Testis (PMID 33003968)
- Hesperidin inhibits the reaction [Finasteride results in decreased alkaline phosphatase activity], in Testis (PMID 33003968)
- Finasteride inhibits the reaction [Dietary Fats results in increased apoptotic process] (PMID 39265715)
- Finasteride inhibits the reaction [Galactose results in increased apoptotic process] (PMID 39265715)
- Finasteride inhibits the reaction [Testosterone results in decreased cell redox homeostasis], in Prostate (PMID 27866977)
- Finasteride inhibits the reaction [[Testosterone results in decreased cell redox homeostasis] which results in decreased abundance of Antioxidants], in Prostate (PMID 27866977)
- Finasteride inhibits the reaction [[Testosterone results in decreased cell redox homeostasis] which results in decreased abundance of Sulfhydryl Compounds], in Prostate (PMID 27866977)
- Finasteride inhibits the reaction [[Dietary Fats results in increased detection of oxidative stress] which results in increased abundance of 4-hydroxy-2-nonenal], in Heart (PMID 39265715)
- Finasteride inhibits the reaction [[Galactose results in increased detection of oxidative stress] which results in increased abundance of 4-hydroxy-2-nonenal], in Heart (PMID 39265715)
- Finasteride results in increased D-glutamyltransferase activity, in Testis (PMID 33003968)
- Hesperidin inhibits the reaction [Finasteride results in increased D-glutamyltransferase activity], in Testis (PMID 33003968)
- Finasteride results in increased female sex differentiation, in Genitalia (PMID 1324152)
- Finasteride affects glutathione metabolic process, in Testis (PMID 33003968, 38216069)
- [Finasteride affects glutathione metabolic process] which results in decreased abundance of Glutathione, in Testis (PMID 33003968, 38216069)
- Finasteride inhibits the reaction [Testosterone affects glutathione metabolic process], in Prostate (PMID 27866977)
- Finasteride inhibits the reaction [[Testosterone affects glutathione metabolic process] which results in decreased abundance of Glutathione], in Prostate (PMID 27866977)
- Finasteride inhibits the reaction [[Testosterone affects glutathione metabolic process] which results in increased abundance of Glutathione Disulfide], in Prostate (PMID 27866977)
- Hesperidin inhibits the reaction [[Finasteride affects glutathione metabolic process] which results in decreased abundance of Glutathione], in Testis (PMID 33003968, 38216069)
- Finasteride results in decreased glutathione transferase activity, in Testis (PMID 33003968)
- Hesperidin inhibits the reaction [Finasteride results in decreased glutathione transferase activity], in Testis (PMID 33003968)
- Finasteride results in increased lactate dehydrogenase activity, in Testis (PMID 33003968)
- Hesperidin inhibits the reaction [Finasteride results in increased lactate dehydrogenase activity], in Testis (PMID 33003968)
- Finasteride affects L-ascorbic acid metabolic process, in Testis (PMID 33003968)
- [Finasteride affects L-ascorbic acid metabolic process] which results in decreased abundance of Ascorbic Acid, in Testis (PMID 33003968)
- Hesperidin inhibits the reaction [[Finasteride affects L-ascorbic acid metabolic process] which results in decreased abundance of Ascorbic Acid], in Testis (PMID 33003968)
- Finasteride affects lipid oxidation, in Testis (PMID 38216069)
- [Finasteride affects lipid oxidation] which results in increased abundance of Malondialdehyde, in Testis (PMID 38216069)
- Finasteride inhibits the reaction [[Dietary Fats results in increased lipid oxidation] which results in increased abundance of Malondialdehyde], in Serum (PMID 39265715)
- Finasteride inhibits the reaction [[Galactose results in increased lipid oxidation] which results in increased abundance of Malondialdehyde], in Serum (PMID 39265715)
- Finasteride inhibits the reaction [Testosterone results in increased lipid oxidation], in Prostate (PMID 27866977)
- Finasteride inhibits the reaction [[Testosterone results in increased lipid oxidation] which results in increased abundance of Malondialdehyde], in Prostate (PMID 27866977)
- Finasteride results in increased lipid oxidation, in Testis (PMID 33003968)
- [Finasteride results in increased lipid oxidation] which results in increased abundance of Malondialdehyde, in Testis (PMID 33003968)
- Hesperidin inhibits the reaction [[Finasteride affects lipid oxidation] which results in increased abundance of Malondialdehyde], in Testis (PMID 38216069)
- Hesperidin inhibits the reaction [[Finasteride results in increased lipid oxidation] which results in increased abundance of Malondialdehyde], in Testis (PMID 33003968)
- Finasteride results in decreased male genitalia development, in Genitalia, Male (PMID 30768126)
- Finasteride results in decreased male genitalia morphogenesis, in Genitalia, Male (PMID 1324152)
- Finasteride results in decreased male sex differentiation, in Genitalia (PMID 1324152)
- Finasteride inhibits the reaction [testosterone enanthate results in increased negative regulation of glutathione biosynthetic process], in Prostate (PMID 36015278)
- Finasteride results in decreased positive regulation of dopamine receptor signaling pathway, in Nucleus Accumbens (PMID 27750143)
- Finasteride inhibits the reaction [Testosterone results in decreased positive regulation of glutathione peroxidase activity], in Prostate (PMID 27866977)
- Finasteride inhibits the reaction [testosterone enanthate results in increased positive regulation of lipid catabolic process], in Prostate (PMID 36015278)
- Finasteride inhibits the reaction [Testosterone results in increased positive regulation of nitric oxide biosynthetic process], in Prostate (PMID 27866977)
- Finasteride inhibits the reaction [Testosterone results in decreased positive regulation of superoxide dismutase activity], in Prostate (PMID 27866977)
- Finasteride results in decreased prostate gland morphogenesis, in Prostate (PMID 1324152)
- Finasteride results in increased reactive oxygen species biosynthetic process, in Liver (PMID 24136188)
- Finasteride results in decreased seminal vesicle development, in Seminal Vesicles (PMID 1324152)
- Finasteride affects Sertoli cell development, in Seminiferous Tubules (PMID 38216069)
- Finasteride affects spermatogenesis, in Testis (PMID 33003968)
- Finasteride affects spermatogenesis, in Epididymis (PMID 38216069)
- Hesperidin inhibits the reaction [Finasteride affects spermatogenesis], in Testis (PMID 33003968)
- Hesperidin inhibits the reaction [Finasteride affects spermatogenesis], in Epididymis (PMID 38216069)
- Finasteride results in decreased sperm motility, in Epididymis (PMID 33003968, 38216069)
- Hesperidin inhibits the reaction [Finasteride results in decreased sperm motility], in Epididymis (PMID 33003968, 38216069)
- Finasteride results in decreased superoxide dismutase activity, in Testis (PMID 33003968)
- Hesperidin inhibits the reaction [Finasteride results in decreased superoxide dismutase activity], in Testis (PMID 33003968)
- Finasteride inhibits the reaction [[Dietary Fats affects testosterone biosynthetic process] which results in increased abundance of Testosterone], in Serum (PMID 39265715)
- Finasteride inhibits the reaction [[Galactose affects testosterone biosynthetic process] which results in increased abundance of Testosterone], in Serum (PMID 39265715)
- Finasteride affects triglyceride metabolic process, in Serum (PMID 39265715)
- [Finasteride affects triglyceride metabolic process] which results in increased abundance of Triglycerides, in Serum (PMID 39265715)
